ASPSCR1: innate immunity interactions
Curated in InnateDB. Organism: Homo sapiens.

- APP physically associates with ASPSCR1 (physical association). protein array, PMID 21832049